Kinetic measurements of one enzymatic reaction
Oncorhynchus mykiss: Hydrolysing O-glycosyl compounds (EC 3.2.1). Source: Identification, developmental expression and tissue distribution of deaminoneuraminate hydrolase (KDNase) activity in rainbow trout (PMID 7827413).
  - forward direction; pH 4.4, 25 °C; Km(4-Methylumbelliferyl-2-keto-3-deoxy-D-glycero-D-galacto-nononic acid) 0.00053 M, Vmax 5.283e-09 M s^-1

Reaction: H2O + 4-Methylumbelliferyl-2-keto-3-deoxy-D-glycero-D-galacto-nononic acid <-> 4-Methylumbelliferone + 2-Keto-3-deoxy-D-glycero-D-galacto-nononic acid (SABIO-RK)